MNXR119109: reaction in the MetaNetX namespace

Reaction: 20-oxo-5-O-beta-D-mycaminosyltylonolide + 2 an oxidized ferredoxin [iron-sulfur] cluster + 2 H2O = 20-hydroxy-5-O-mycaminosyltylactone + 2 a reduced ferredoxin [iron-sulfur] cluster + 2 H(+) + O2
Mass and charge balanced.
Compounds:
- 20-oxo-5-O-beta-D-mycaminosyltylonolide (MNXM146069; chebi:76803), C31H52NO9, charge 1, SMILES CC[C@H]1OC(=O)C[C@@H](O)[C@H](C)[C@@H](O[C@@H]2O[C@H](C)[C@@H](O)[C@H]([NH+](C)C)[C@H]2O)[C@@H](CC=O)C[C@@H](C)C(=O)/C=C/C(C)=C/[C@@H]1C
- an oxidized ferredoxin [iron-sulfur] cluster (MNXM178; metacycM:Oxidized-ferredoxins), Fe2S2*8, charge 2, SMILES [*][*][Fe+3]1([*][*])[S-2][Fe+3]([*][*])([*][*])[S-2]1
- H2O (WATER; mnx:WATER), H2O, charge 0, SMILES [H]O[H]
- 20-hydroxy-5-O-mycaminosyltylactone (MNXM147750; metacycM:CPD-15946), C31H54NO9, charge 1, SMILES CC[C@H]1OC(=O)C[C@@H](O)[C@H](C)[C@@H](O[C@@H]2O[C@H](C)[C@@H](O)[C@H]([NH+](C)C)[C@H]2O)[C@@H](CCO)C[C@@H](C)C(=O)/C=C/C(C)=C/[C@@H]1C
- a reduced ferredoxin [iron-sulfur] cluster (MNXM169; metacycM:Reduced-ferredoxins), Fe2S2*8, charge 1, SMILES [*][*][Fe+2]1([*][*])[S-2][Fe+3]([*][*])([*][*])[S-2]1
- H(+) (MNXM1; mnx:PROTON), H, charge 1, SMILES [H+]
- O2 (MNXM735438; chebi:15379), O2, charge 0, SMILES O=O
EC numbers: 1.14.15

The same reaction in each source database:
- MetaCyc RXN-15061: 20-hydroxy-5-O-mycaminosyltylactone + dioxygen + 2 a reduced ferredoxin [iron-sulfur] cluster + 2 H+ => 20-oxo-5-O-beta-mycaminosyltylactone + 2 an oxidized ferredoxin [iron-sulfur] cluster + 2 H2O
